MNXR161984: Phospholipid: diacylglycerol acyltransferase (16:0/16:1(9Z)/18:3(6Z,9Z,12Z))

Reaction: 1,2-Diacyl-sn-glycerol(16:0/16:1(9Z)) (MNXM1091511) + Phosphatidylcholine(18:2(9Z,12Z)/18:3(6Z,9Z,12Z)) (MNXM1093784) = 1-18:2(9Z,12Z)-2-lysophosphatidylcholine (MNXM1091653) + Triacylglycerol (16:0/16:1(9Z)/18:3(6Z,9Z,12Z)) (MNXM1094178)
Not balanced or not checked.

The same reaction in each source database:
- BiGG PLDAGAT_PALM_HDE_GLNA_PC_5_c (Phospholipid: diacylglycerol acyltransferase (16:0/16:1(9Z)/18:3(6Z,9Z,12Z))): 1-18:2(9Z,12Z)-2-lysophosphatidylcholine + Triacylglycerol (16:0/16:1(9Z)/18:3(6Z,9Z,12Z)) = 1,2-Diacyl-sn-glycerol(16:0/16:1(9Z)) + Phosphatidylcholine(18:2(9Z,12Z)/18:3(6Z,9Z,12Z))
